PIP4K2C (Homo sapiens): relations recorded in Comparative Toxicogenomics Database
Pathway Commons computed the links between genes from records about chemicals. Many just mean that two genes share a chemical or a treatment in the cited papers.

PIP4K2C is affected by 2,4,6-tribromophenol [PMID 31675489]; 2,4-dibromophenyl 2,4,6-tribromophenyl ether [PMID 31675489]; 3,3',5,5'-tetrabromobisphenol A [PMID 31675489]; CGP 52608 [PMID 28238834]; Vitamin E [PMID 19244175]; aflatoxin B1 [PMID 27153756]; aristolochic acid A [PMID 33212167]; bisphenol A [PMID 30903817, 31675489]; calcitriol [PMID 26485663]; cyclosporin A [PMID 25562108]; decabromodiphenyl ether [PMID 31675489]; dicrotophos [PMID 28302478]; diethylstilbestrol [PMID 36621641]; ethyl methanesulfonate [PMID 23649840]; folic acid [PMID 21867686]; formaldehyde [PMID 23649840]; ivermectin [PMID 32959892]; methyl methanesulfonate [PMID 23649840]; paracetamol [PMID 22230336, 33387578]; potassium dichromate [PMID 23718831]; sodium arsenite [PMID 30528433]; sunitinib [PMID 31533062]; tanespimycin [PMID 31370342]; trichostatin A [PMID 28542535]; urethane [PMID 28818685].
PIP4K2C is affected by valproic acid [PMID 17963808, 23179753, 25979313, 28001369, 29154799].
PIP4K2C is in a complex with RORA.